Curated chemical-gene interactions, Comparative Toxicogenomics Database
Organism: Rattus norvegicus

The compound affects the expression of protein:
- Ar, Foxp1, Foxp2 (PMID 25247470)

The compound affects the expression of mRNA:
- Foxp1, Foxp2 (PMID 25247470)

The compound binds to protein:
- Ar (PMID 14565775)

Effects on cell and tissue processes:
- the compound affects vocalization behavior (PMID 25247470)

Compound: stanolone benzoate (MeSH C040109)
